Pathway: glycolysis
Organism: Methylobacterium radiotolerans (strain ATCC 27329 / DSM 1819 / JCM 2831 / NBRC 15690 / NCIMB 10815 / 0-1)

Class: Carbohydrate degradation

Sub-pathway: pyruvate from D-glyceraldehyde 3-phosphate
Step 2 of 5: Phosphoglycerate kinase, gene pgk (Mrad2831_0158), UniProt B1M787, EC 2.7.2.3
  (2R)-3-phosphoglycerate + ATP = (2R)-3-phospho-glyceroyl phosphate + ADP [RHEA:14801]
  Location: Cytoplasm
  Evidence for the pathway: by sequence model
Step 3 of 5: 2,3-bisphosphoglycerate-dependent phosphoglycerate mutase, gene gpmA (Mrad2831_0115), UniProt B1M6A7, EC 5.4.2.11
  (2R)-2-phosphoglycerate = (2R)-3-phosphoglycerate [RHEA:15901]
  Evidence for the pathway: by sequence model
Step 4 of 5: Enolase, gene eno (Mrad2831_0984), UniProt B1LZU6, EC 4.2.1.11
  (2R)-2-phosphoglycerate = phosphoenolpyruvate + H2O [RHEA:10164]
  Cofactors: Mg(2+)
  Location: Cytoplasm. Secreted. Cell surface
  Evidence for the pathway: by sequence model
